# 5-Iodo-2-methoxyorsellinate-[acp]
KEGG compound C21345

Properties:
- Formula: C9H8IO3SR

Reactions:
- 2-Methoxyorsellinate-[acp] + Iodide <=> 5-Iodo-2-methoxyorsellinate-[acp] (R11414)
- 5-Iodo-2-methoxyorsellinate-[acp] <=> 3-Hydroxy-5-iodo-2-methoxyorsellinate-[acp] (R11415, EC 1.14.-.-)

Pathways:
- Biosynthesis of enediyne antibiotics (map01059)
- Metabolic pathways (map01100)
- Biosynthesis of secondary metabolites (map01110)

Modules:
- Calicheamicin biosynthesis, calicheamicinone => calicheamicin (M00833)
- Calicheamicin orsellinate moiety biosynthesis, malonyl-CoA => orsellinate-ACP => 5-iodo-2,3-dimethoxyorsellinate-ACP (M00834)

Cross-references:
- PubChem: 319902584
